Target: IQCB1
Organism: Homo sapiens
Identifier: Q15051
Protein name: IQ calmodulin-binding motif-containing protein 1

Regulation collected from pathway and interaction resources:
1. MARCHF7 (E3 ubiquitin-protein ligase MARCHF7) inhibits IQCB1 [SIGNOR; PMID 28498859]
2. Signalling regulators without a cited paper, each inhibits IQCB1: KLK3 [Wang]
3. Ubiquitination at Lys48 by MARCHF7 [SIGNOR; PMID 28498859]
4. Binding partners, no direction known: CALM1 [IntAct, Lit-BM-17; PMID 21602787, 23446637, 15723066, 21565611, 27173435]; CALM2 [HPRD, IntAct, Lit-BM-17; PMID 15723066, 21602787, 23446637, 21565611, 27173435]; CALM3 [HINT, IntAct, Lit-BM-17; PMID 15723066, 21565611, 21602787, 23446637, 33961781, 35271311, 27173435]; CEP290 [HINT, IntAct; PMID 18723859, 21565611, 23446637, 25552655, 26638075, 33961781]

Intercellular roles and location: intracellular